Reversine and XSLJZD amelioration of TAA-induced hepatic injury
Reversine and herbal Xiang–Sha–Liu–Jun–Zi decoction ameliorate thioacetamide-induced hepatic injury by regulating the RelA/NF-κB/caspase signaling pathway. Zhen-Hao Mai, et al. Open Life Sci. 2020;15(1):696-710. PMC7747499, F7

Mechanism of reversine and XSLJZD amelioration of TAA-induced hepatic injury. TAA-induced liver damage and fibrosis by activation of NF-κB/caspase-1. Reversine inhibited the TAA-induced damage by regulating the RelA/NF-κB/caspase signaling pathway. XSLJZD enhanced the suppressing effect of reversine on the inflammatory pathway.

Text mining of the figure suggests these Homo sapiens genes: NFKB1, NFKB2, REL, RELA, RELB, SLC17A5, TGFB1, IL17A
